Organism: Acidithiobacillus ferrooxidans (strain ATCC 23270 / DSM 14882 / CIP 104768 / NCIMB 8455) (Ferrobacillus ferrooxidans (strain ATCC 23270))

Member: tRNA (guanine-N(7)-)-methyltransferase, gene trmB (AFE_0271), UniProt B7J415, EC 2.1.1.33
  guanosine(46) in tRNA + S-adenosyl-L-methionine = N(7)-methylguanosine(46) in tRNA + S-adenosyl-L-homocysteine [RHEA:42708]
  Function: Catalyzes the formation of N(7)-methylguanine at position 46 (m7G46) in tRNA.
  Evidence for the pathway: by sequence model

Pathway: N(7)-methylguanine-tRNA biosynthesis (trna modification) in Acidithiobacillus ferrooxidans (strain ATCC 23270 / DSM 14882 / CIP 104768 / NCIMB 8455) (Ferrobacillus ferrooxidans (strain ATCC 23270)).
